Plant-Based ZnO Nanoparticles for Green Nanobiocontrol of a Highly Virulent Bacterial Leaf Blight Pathogen: Mechanistic Insights and Biocompatibility Evaluation
Plant-Based ZnO Nanoparticles for Green Nanobiocontrol of a Highly Virulent Bacterial Leaf Blight Pathogen: Mechanistic Insights and Biocompatibility Evaluation. Preeda Chanthapong, et al. Nanomaterials (Basel). 2025 Jul;15(13). PMC12251038, F16

Proposed mechanistic pathway for the green synthesis of CA-ZnO NPs, highlighting sequential steps including complexation, hydroxylation, dehydration, nucleation, growth, capping, and stabilization mediated by phytochemicals, particularly flavonoids, present in C. asiatica extract. Thick arrows represent the sequential flow of steps in the proposed mechanism
